Bacterial modulation of cancer biology
The tumor–microbe connection. Gerlanda Vella, et al. Mol Oncol. 2025 Oct;19(10). PMC12515703, F1

Bacterial modulation of cancer biology. (A) Certain bacteria can promote carcinogenesis by favoring cell proliferation/survival and promoting inflammation: F. nucleatum activates the Wnt/β‐catenin signaling pathway upon binding to CDH1 on the surface of host epithelial cells via the adhesin protein FadA; H. pylori triggers proinflammatory signaling pathways after translocating its CagA oncoprotein into gastric epithelial cells; S. anginosus activates the MAPK pathway; ETBF activates IL‐17‐dependent NF‐κB signaling; pks + E. coli induces DNA damage via its genotoxic colibactin metabolite. (B) Bacteria can promote metastasis by favoring the establishment of a premetastatic niche, inducing the EMT in cancer cells, and enhancing the shear stress resistance via host cytoskeletal remodeling. (C) Tumor‐associated bacteria can influence the response to chemotherapy and immunotherapy: Gammaproteobacteria inactivate gemcitabine via the cytidine deaminase (CDDL); B. fragilis promotes 5‐FU/oxaliplatin resistance through Notch activation and apoptosis inhibition; F. nucleatum induces 5‐FU resistance via the antiapoptotic factor BIRC3 upregulation; L. iners confers radiation/gemcitabine resistance via L‐lactate‐mediated metabolic reprogramming; L. reuteri enhances anti‐PD‐L1 efficacy via AhR‐mediated IFNγ production in CD8+ T cells; F. nucleatum‐derived butyrate and L. paracasei‐derived postbiotic improve anti‐PD‐1 response via PD‐1 downregulation in CD8+ T cells and MHC‐II upregulation in cancer cells, respectively

Automatic matches of the figure's words to Homo sapiens gene names (unchecked): CDH1, CTNNB1, BIRC3
